Pathway figure: Caspase function in tissue regeneration and tumor cell proliferation
Paper: Old, new and emerging functions of caspases. S Shalini, et al. Cell Death Differ. 2015 Apr;22(4):526-539. PMC4356345, F4

Caption: Caspase function in tissue regeneration and tumor cell proliferation. Activation of caspase-3 and -7 during radiotherapy or during tissue injury causes cleavage and activation of iPLA2. This results in AA synthesis and subsequent PGE2 activation. The secreted PGE2 promotes proliferation in surrounding tumor cells by activation of Wnt/β-catenin signaling. This facilitates tumor cell repopulation and acts as a limiting factor of effective therapy. Shedding of microparticles by apoptosing cells (pancreatic beta cells) stimulates proliferation/differentiation of neighboring cells through activation of regenerating (reg) genes. PGE2 also interacts with Wnt signaling pathway to regulate stem cell/progenitor formation and function. iPLA2, calcium-independent phospholipase A2; AA, arachidonic acid; PGE2, prostaglandin E2; HSC, hematopoietic stem cells
